Pathway figure: Mechanisms of EUG in suppressing NAFLD
Paper: Inhaling Eugenol Inhibits NAFLD by Activating the Hepatic Ectopic Olfactory Receptor Olfr544 and Modulating the Gut Microbiota. Xiao‐Ran Wang, et al. Adv Sci (Weinh). 2025 Nov;12(42). PMC12622515, F9
Possible Homo sapiens genes, matched automatically to the figure's text: FAS, FASN, SCD, PRKAR1A, PRKAR1B, PRKAR2A, PRKAR2B, PRKACA, PRKACB, PRKACG, CREB1, CREB3, CREB5, CREB3L1, CREB3L2, CREB3L3, CREB3L4, CREM, ATF1, ATF2, CPT1A, CPT2, CHPT1, CAMP

Caption: Schematic diagram of the mechanisms of EUG in suppressing NAFLD. On one hand, inhaling eugenol can promote the decomposition and oxidation of liver fat by activating the olfr544‐cAMP‐PKA pathway. On the other hand, the improved gut microbiota, especially the enriched L. reuteri XR23 and L. johnsonii XR25 can inhibit the synthesis of lipid by producing 5‐HIAA and IPA, which form a synergistic and complementary effect
